Ortholog: riboflavin synthase
KEGG ortholog K00793
Symbol: ribE, RIB5
EC: 2.5.1.9

Reactions catalysed:
- 2 6,7-Dimethyl-8-(D-ribityl)lumazine <=> Riboflavin + 5-Amino-6-(1-D-ribitylamino)uracil (R00066)

Pathways:
- Riboflavin metabolism (map00740)
- Metabolic pathways (map01100)
- Biosynthesis of secondary metabolites (map01110)
- Biosynthesis of cofactors (map01240)

Modules:
- Riboflavin biosynthesis, plants and bacteria, GTP => riboflavin/FMN/FAD (M00125)
- Riboflavin biosynthesis, fungi, GTP => riboflavin/FMN/FAD (M00911)

Functional classification:
- Enzymes > 2. Transferases > 2.5  Transferring alkyl or aryl groups, other than methyl groups > 2.5.1  Transferring alkyl or aryl groups, other than methyl groups (only sub-subclass identified to date) > 2.5.1.9  riboflavin synthase

Genes in model organisms:
- Saccharomyces cerevisiae (budding yeast): RIB5
- Arabidopsis thaliana (thale cress): AT2G20690
- Escherichia coli K-12 MG1655: ribC
- Bacillus subtilis subsp. subtilis 168: ribE
- Schizosaccharomyces pombe (fission yeast): rib5
- Oryza sativa japonica (Japanese rice): 4352436
- Mycobacterium tuberculosis H37Rv: ribC
- Pseudomonas aeruginosa PAO1: ribC
- Synechocystis sp. PCC 6803: ribC

Cross-references:
- COG: COG0307
- GO: 0004746

References:
- Eberhardt S et al. Cloning, sequencing, mapping and hyperexpression of the ribC gene coding for riboflavin synthase of Escherichia coli. Eur J Biochem 242:712-9 (1996) PMID:9022701
